MYEF2 (myelin expression factor 2)
Signalling relations curated in SPIKE. Organism: Homo sapiens.

Interacts with: HNRNPK (IP) [PMID 16713569]